Pathway: pyrimidine nucleotide metabolism
Organism: Pongo abelii (Sumatran orangutan) (Pongo pygmaeus abelii)

Class: Nucleotide metabolism

Member: Beta-ureidopropionase, gene UPB1, UniProt Q5RBM6, EC 3.5.1.6
  3-(carbamoylamino)propanoate + H2O + 2 H(+) = beta-alanine + NH4(+) + CO2 [RHEA:11184]
  3-(carbamoylamino)-2-methylpropanoate + H2O + 2 H(+) = (R)-3-amino-2-methylpropanoate + NH4(+) + CO2 [RHEA:37339]
  Location: Cytoplasm
  Evidence for the pathway: by similarity
